Reaction: Formate + Coenzyme F420 <-> CO2 + Reduced coenzyme F420 (SABIO-RK)

Methanobacterium formicicum: formate dehydrogenase (EC 1.17.1.9).
  Formate + Coenzyme F420 => CO2 + Reduced coenzyme F420; pH 7.5; concentration(Coenzyme F420) 5e-06 to 3.5e-05 M, concentration(unknown compound) 0.003 mg/ml, Vmax 0.00025 ± 3.333e-05 katal g^-1, Km(Coenzyme F420) 1.2e-05 ± 3e-06 M, concentration(Formate) 0.013 M
  Coenzyme F420 + Formate => CO2 + Reduced coenzyme F420; pH 7.5; concentration(unknown compound) 0.003 mg/ml, concentration(Formate) 0.013 M, concentration(Coenzyme F420) 1e-05 to 5.1e-05 M, Vmax 0.000115 katal g^-1, Km(Coenzyme F420) 1.4e-05 M
  Formate + Coenzyme F420 => CO2 + Reduced coenzyme F420; pH 7.5; concentration(Coenzyme F420) 1e-05 to 5.1e-05 M, concentration(unknown compound) 0.003 mg/ml, Vmax 0.0001283 katal g^-1, Km(Coenzyme F420) 1.4e-05 M, concentration(Formate) 0.013 M
  Coenzyme F420 + Formate => Reduced coenzyme F420 + CO2; pH 7.5; concentration(Formate) 0.013 M, Km(Coenzyme F420) 4.5e-05 M, concentration(unknown compound) 0.003 mg/ml, Vmax 0.000185 katal g^-1, concentration(Coenzyme F420) 1e-05 to 5.1e-05 M